1,2-bis(2,4,6-tribromophenoxy)ethane
Homo sapiens, Comparative Toxicogenomics Database, MeSH C081014

Interactions in context:
- [Industrial Waste results in increased abundance of 1,2-bis(2,4,6-tribromophenoxy)ethane] which results in increased expression of SERPINA7 protein (PMID 31454572)

Effects on cell and tissue processes:
- 1,2-bis(2,4,6-tribromophenoxy)ethane affects hormone metabolic process, in Serum (PMID 23333513)
